Ortholog: 2-O-sulfo trehalose long-chain-acyltransferase
KEGG ortholog K22795
Symbol: papA2
EC: 2.3.1.288

Reactions catalysed:
- Stearoyl-CoA + 2-Sulfotrehalose <=> 2-O-Sulfo-2'-stearoyl-alpha,alpha-trehalose + CoA (R12465)
- Palmitoyl-CoA + 2-Sulfotrehalose <=> 2-O-Sulfo-2'-palmitoyl-alpha,alpha-trehalose + CoA (R12466)

Functional classification:
- KEGG Orthology (KO) > Not Included in Pathway or Brite > Unclassified: metabolism > Enzymes with EC numbers
- Enzymes > 2. Transferases > 2.3  Acyltransferases > 2.3.1  Transferring groups other than aminoacyl groups > 2.3.1.288  2-O-sulfo trehalose long-chain-acyltransferase

Genes in model organisms:
- Mycobacterium tuberculosis H37Rv: papA2

Cross-references:
- COG: COG1020

References:
- Kumar P et al. PapA1 and PapA2 are acyltransferases essential for the biosynthesis of the Mycobacterium tuberculosis virulence factor sulfolipid-1. Proc Natl Acad Sci U S A 104:11221-6 (2007) PMID:17592143
